Automatic matches of the figure's words to Homo sapiens gene names (unchecked): HGF, MTOR, STAT4, MACC1, CMTM6, STAT1

Caption: Effect of aberrant activation of the HGF/c-MET signaling pathway on PD-L1 expression in various tumors: increased PD-L1 expression in NSCLC by activating the downstream pathway PI3K-AKT-mTOR. In glioma, MET overexpression increased PD-L1 expression by activating the downstream STAT4 pathway. In hepatocellular carcinoma, MET promotes PD-L1 expression through activation of the MAPK signaling pathway, followed by activation of the downstream NF-κBp65 transcription factor and interaction with the proximal region of the PD-L1 promoter. In pancreatic cancer, MET activates the downstream STAT1 pathway to promote PD-L1 expression and maintains PD-L1 stability with the help of CMTM6. In gastric cancer, upregulation of MACC1 can cause MET overexpression, which increases PD-L1 expression by activating the downstream pathway PI3K-AKT-mTOR. This figure was created using Figdraw
Paper: Targeting HGF/c-MET signaling to regulate the tumor microenvironment: Implications for counteracting tumor immune evasion. Yang Xia, et al. Cell Commun Signal. 2025;23(NA). PMC11762533, F4
Pathway figure: Effect of aberrant activation of the HGF/c-MET signaling pathway on PD-L1 expression in various tumors: increased PD-L1 expression in NSCLC by activating the downstream pathway PI3K-AKT-mTOR
